LiuR regulon
Shewanella denitrificans OS217, RegPrecise 3

Biological process: Branched-chain amino acid degradation
Regulator family: MerR
Regulator locus tag: Sden_2244
Regulog: LiuR - Shewanellaceae
Regulator type: Transcription factor
Regulation mode: repressor
Size: 29 genes in 8 operons
Method: comparative genomics reconstruction; positions are relative to the first gene's start codon

Regulated operons:
- ldh. Site: CTTTACGTTTACGTAAAG at -157 (score 6.4). Genes: ldh (Sden_1823): leucine dehydrogenase.
- gltB-gltD. Site: GCTTACGTTAACGTAAAG at -188 (score 6.2). Genes: gltB (Sden_2790): glutamate synthase, large subunit; gltD (Sden_2791): glutamate synthase, small subunit.
- aceB-Sden_1246. Site: GTTTACGTAAACGTAAGA at -487 (score 5.7). Genes: aceB (Sden_1245): malate synthase A; Sden_1246: isocitrate lyase.
- thrA-thrB-thrC. Site: CCTTACGTTTACGTAAAG at -466 (score 6). Genes: thrA (Sden_2740): aspartate kinase; thrB (Sden_2739): homoserine kinase; thrC (Sden_2738): threonine synthase.
- liuR-liuA-liuB-liuC-liuD-liuD-liuE-liuF-liuG. Site: CTTTACCTTTACGTAAAC at -58 (score 6). Genes: liuR (Sden_2244): branched chain amino acid metabolism regulator, MerR family; liuA (Sden_2245): isovaleryl-CoA dehydrogenase; liuB (Sden_2246): 3-methylcrotonyl CoA carboxylase, beta subunit; liuC (Sden_2247): methylglutaconyl-CoA hydratase; liuD (Sden_2248): methylcrotonyl-CoA carboxylase, biotin-containing subunit; liuD (Sden_2249): methylcrotonyl-CoA carboxylase, biotin-containing subunit; liuE (Sden_2250): hydroxymethylglutaryl-CoA lyase; liuF (Sden_2251): acetyl-CoA:acetoacetate-CoA transferase, beta subunit; liuG (Sden_2252): acetyl-CoA:acetoacetate-CoA transferase, alpha subunit.
- ivdA-ivdB-ivdC-ivdD-ivdE-ivdF-ivdG. Site: CTTTACGTTAGCGTAAAC at -97 (score 6.2). Genes: ivdA (Sden_1943): 3-ketoacyl-CoA thiolase; ivdB (Sden_1942): methylmalonate-semialdehyde dehydrogenase; ivdC (Sden_1941): branched-chain acyl-CoA dehydrogenase; ivdD (Sden_1940): enoyl-CoA hydratase; ivdE (Sden_1939): 3-hydroxyisobutyryl-CoA hydrolase; ivdF (Sden_1938): 3-hydroxyisobutyrate dehydrogenase; ivdG (Sden_1937): 3-hydroxyacyl-CoA dehydrogenase.
- etfB-etfA. Site: GTTGACGTTAACGTCAAC at -97 (score 5.9). Genes: etfB (Sden_2539): electron transfer flavoprotein, beta subunit; etfA (Sden_2538): electron transfer flavoprotein, alpha subunit.
- bkdA1-bkdA2-bkdB. Site: GTTTACGTTAACGTAATG at -83 (score 6.2). Genes: bkdA1 (Sden_1786): 3-methyl-2-oxobutanoate dehydrogenase complex, E1 component, alpha subunit; bkdA2 (Sden_1787): 3-methyl-2-oxobutanoate dehydrogenase complex, E1 component, beta subuni; bkdB (Sden_1788): 3-methyl-2-oxobutanoate dehydrogenase complex, E2 component.
